Data on one enzyme class from the literature (BRENDA)
Reaction and mechanism in Thauera aromatica: succinyl-CoA + (R)-2-benzylsuccinate = succinate + (R)-2-benzylsuccinyl-CoA (mechanism via radical intermediates) [Leutwein 1999]; succinyl-CoA + (R)-2-benzylsuccinate = succinate + (R)-2-benzylsuccinyl-CoA (mechanism) [Leutwein 2001]; succinyl-CoA + (R)-2-benzylsuccinate = succinate + (R)-2-benzylsuccinyl-CoA (mechanism, overview on CoA-transferase families) [Leutwein 2001]
Natural substrates and products in Thauera aromatica: involved in anaerobic catabolism of toluene and is a strictly toluene-induced enzyme that catalyses the reversible regio- and enantio-selective synthesis of (R)-2-benzylsuccinyl-CoA [Leutwein 1999, Heider 2001]; succinyl-CoA + (R)-2-benzylsuccinate -> succinate + (R)-2-benzylsuccinyl-CoA [Leutwein 1999]
Substrates and products in Thauera aromatica: absolutely specific for (R)-(+)-benzylsuccinate [Leutwein 1999]; succinyl-CoA + (R)-2-benzylsuccinate <=> succinate + (R)-2-benzylsuccinyl-CoA [Leutwein 1999, Leutwein 2001]; maleyl-CoA + (R)-2-benzylsuccinate <=> maleate + (R)-2-benzylsuccinyl-CoA [Leutwein 2001]; methylsuccinyl-CoA + (R)-2-benzylsuccinate <=> methylsuccinate + (R)-2-benzylsuccinyl-CoA [Leutwein 2001]; succinyl-CoA + benzylmalonate <=> succinate + benzylmalonyl-CoA [Leutwein 2001]; succinyl-CoA + methylsuccinate <=> succinate + methylsuccinyl-CoA [Leutwein 2001]; succinyl-CoA + phenylsuccinate <=> succinate + phenylsuccinyl-CoA [Leutwein 2001]
Inhibitors (-) in Thauera aromatica: (S)-2-benzylsuccinyl-CoA [Leutwein 2001]
KM in Thauera aromatica: 0.04 mM for (R)-2-benzylsuccinyl-CoA [Leutwein 2001]; 0.16 mM for succinate [Leutwein 2001]
Specific activity in Thauera aromatica: 15 µmol/min/mg [Leutwein 1999]; 320 µmol/min/mg [Leutwein 2001]
Localisation in Thauera aromatica: soluble [Leutwein 1999]
Subunits in Thauera aromatica: heterotetramer (alpha2beta2, 2 * 44000 + 2 * 45000, SDS-PAGE, electrospray-mass spectroscopy) [Leutwein 2001]
Molecular weight in Thauera aromatica: 44000 Da (alpha2beta2, 2 * 44000 + 2 * 45000, SDS-PAGE, electrospray-mass spectroscopy) [Leutwein 2001]; 45000 Da (alpha2beta2, 2 * 44000 + 2 * 45000, SDS-PAGE, electrospray-mass spectroscopy) [Leutwein 2001]; 215000 Da (gel filtration) [Leutwein 2001]
Stability in Thauera aromatica: stable against oxygen [Leutwein 1999]
Substrates and products in Aromatoleum aromaticum: (R/S)-phenylsuccinyl-CoA + (R,S)-benzylsuccinate -> (R/S)-phenylsuccinate + (R,S)-benzylsuccinyl-CoA (10% activity compared to succinyl-CoA plus (R,S)-phenylsuccinate) [Schuehle 2016]; (R/S)-phenylsuccinyl-CoA + (R,S)-phenylsuccinate -> (R/S)-phenylsuccinate + (R,S)-phenylsuccinyl-CoA (46% activity compared to succinyl-CoA plus (R,S)-phenylsuccinate) [Schuehle 2016]; the enzyme shows no activity with benzylmalonate, acetyl-CoA, and cinnamate [Schuehle 2016]; succinyl-CoA + (R)-benzylsuccinate -> succinate + (R)-benzylsuccinyl-CoA (52% activity compared to succinyl-CoA plus (R,S)-phenylsuccinate) [Schuehle 2016]; succinyl-CoA + (R,S)-benzylsuccinate -> succinate + (R,S)-benzylsuccinyl-CoA (44% activity compared to succinyl-CoA plus (R,S)-phenylsuccinate) [Schuehle 2016]; succinyl-CoA + (R,S)-phenylsuccinate -> succinate + 2-phenylsuccinyl-CoA + 3-phenylsuccinyl-CoA (100% activity) [Schuehle 2016]; succinyl-CoA + (S)-benzylsuccinate -> succinate + (S)-benzylsuccinyl-CoA (36% activity compared to succinyl-CoA plus (R,S)-phenylsuccinate) [Schuehle 2016]; succinyl-CoA + 2-oxoindole-3-acetate -> succinate + 2-oxoindole-3-acetyl-CoA (58% activity compared to succinyl-CoA plus (R,S)-phenylsuccinate) [Schuehle 2016]; succinyl-CoA + indole-3-acetate -> succinate + indole-3-acetyl-CoA (80% activity compared to succinyl-CoA plus (R,S)-phenylsuccinate) [Schuehle 2016]
Specific activity in Aromatoleum aromaticum: 0.024 µmol/min/mg (with (R/S)-phenylsuccinyl-CoA and (R,S)-benzylsuccinate as substrates, at pH 8.0, temperature not specified in the publication) [Schuehle 2016]; 0.085 µmol/min/mg (with succinyl-CoA and (S)-benzylsuccinate as substrates, at pH 8.0, temperature not specified in the publication) [Schuehle 2016]; 0.103 µmol/min/mg (with succinyl-CoA and (R,S)-benzylsuccinate as substrates, at pH 8.0, temperature not specified in the publication) [Schuehle 2016]; 0.108 µmol/min/mg (with (R/S)-phenylsuccinyl-CoA and (R,S)-phenylsuccinate as substrates, at pH 8.0, temperature not specified in the publication) [Schuehle 2016]; 0.122 µmol/min/mg (with succinyl-CoA and (R)-benzylsuccinate as substrates, at pH 8.0, temperature not specified in the publication) [Schuehle 2016]; 0.136 µmol/min/mg (with succinyl-CoA and 2-oxo-indole-3-acetate as substrates, at pH 8.0, temperature not specified in the publication) [Schuehle 2016]; 0.188 µmol/min/mg (with succinyl-CoA and indole-3-acetate as substrates, at pH 8.0, temperature not specified in the publication) [Schuehle 2016]; 0.235 µmol/min/mg (with succinyl-CoA and(R,S)-phenylsuccinate as substrates, at pH 8.0, temperature not specified in the publication) [Schuehle 2016]
Subunits in Aromatoleum aromaticum: x * 40000, Strep-tagged enzyme, SDS-PAGE [Schuehle 2016]
Molecular weight in Aromatoleum aromaticum: 40000 Da [Schuehle 2016]
Cloning in Aromatoleum aromaticum: expressed in Escherichia coli DH5alpha cells [Schuehle 2016]
Purification in Aromatoleum aromaticum: strep-tactin affinity column chromatography [Schuehle 2016]

Enzyme: EC 2.8.3.15: succinyl-CoA:(R)-benzylsuccinate CoA-transferase.
BRENDA pathways: toluene degradation
KEGG pathways: Microbial metabolism in diverse environments
MetaCyc pathways: toluene degradation to benzoyl-CoA (anaerobic)
Protein in Thauera aromatica: denitrifying bacterium [Leutwein 1999]; studied in [Leuthner 2000, Leutwein 2001, Heider 2001]
Protein in Aromatoleum aromaticum: studied in [Schuehle 2016]
Names used in Aromatoleum aromaticum: IaaL [Schuehle 2016]; phenylsuccinyl-CoA transferase [Schuehle 2016]; succinyl-CoA:phenylsuccinate CoA-transferase [Schuehle 2016]

References:
[Leutwein 1999] Leutwein, C.; Heider, J. Anaerobic toluene-catabolic pathway in denitrifying Thauera aromatica: activation and beta-oxidation of the first intermediate, (R)-(+)-benzylsuccinate (1999), Microbiology, 145, 3265-3271.
[Leuthner 2000] Leuthner, B.; Heider, J. Anaerobic toluene catabolism of Thauera aromatica: the bbs operon codes for enzymes of b oxidation of the intermediate benzylsuccinate (2000), J. Bacteriol., 182, 272-277.
[Leutwein 2001] Leutwein, C.; Heider, J. Succinyl-CoA:(R)-benzylsuccinate CoA-transferase: an enzyme of the anaerobic toluene catabolic pathway in denitrifying bacteria (2001), J. Bacteriol., 183, 4288-4295.
[Heider 2001] Heider, J. A new family of CoA-transferases (2001), FEBS Lett., 509, 345-349.
[Schuehle 2016] Schuehle, K.; Nies, J.; Heider, J. An indoleacetate-CoA ligase and a phenylsuccinyl-CoA transferase involved in anaerobic metabolism of auxin (2016), Environ. Microbiol., 18, 3120-3132.